sintGEM: Carbapenem biosynthesis
Organism: Sungouiella intermedia
2 reactions and 2 genes.

- ATP + L-glutamate -> ADP + L-gamma-glutamyl phosphate in the cytoplasm. glutamate 5-kinase (EC 2.7.2.11), encoded by YDR300C [Seq_1948].
- H+ + L-gamma-glutamyl phosphate + NADPH -> L-glutamic 5-semialdehyde + NADP(+) + phosphate in the cytoplasm. glutamate-5-semialdehyde dehydrogenase (EC 1.2.1.41), encoded by YOR323C [Seq_3045].